Reaction: O2 + L-Pipecolate <-> H2O2 + 2,3,4,5-Tetrahydropyridine-2-carboxylate (SABIO-RK)

Schizosaccharomyces pombe: L-pipecolate oxidase (EC 1.5.3.7), fap1 (O43029). Source: Characterization of two fructosyl-amino acid oxidase homologs of Schizosaccharomyces pombe (PMID 16233628).
  - L-Pipecolate + O2 => 2,3,4,5-Tetrahydropyridine-2-carboxylate + H2O2; recombinant; pH 8, 30 °C; Km(L-Pipecolate) 0.00407 M, Vmax 0.0007683 mol s^-1 g^-1